Reaction: H(+) (MNXM1) [side 1] + ADP (MNXM40333) [side 1] + xylitol (MNXM737068) [side 1] + phosphate (MNXM9) [side 1] = ATP (MNXM3) [side 1] + xylitol (MNXM737068) [side 2] + H2O (WATER) [side 1]
Mass and charge balanced. Transport between compartments.
Compounds:
- H(+) (MNXM1; mnx:PROTON), H, charge 1, SMILES [H+]
- ADP (MNXM40333; chebi:456216), C10H12N5O10P2, charge -3, SMILES NC1=NC=NC2=C1N=CN2[C@@H]1O[C@H](COP(=O)([O-])OP(=O)([O-])[O-])[C@@H](O)[C@H]1O
- xylitol (MNXM737068; chebi:17151), C5H12O5, charge 0, SMILES OC[C@@H](O)[C@H](O)[C@@H](O)CO
- phosphate (MNXM9; chebi:43474), HO4P, charge -2, SMILES [H]OP(=O)([O-])[O-]
- ATP (MNXM3; chebi:30616), C10H12N5O13P3, charge -4, SMILES NC1=NC=NC2=C1N=CN2[C@@H]1O[C@H](COP(=O)([O-])OP(=O)([O-])OP(=O)([O-])[O-])[C@@H](O)[C@H]1O
- H2O (WATER; mnx:WATER), H2O, charge 0, SMILES [H]O[H]

The same reaction in each source database:
- ModelSEED: H2O [inside] + ATP [inside] + Xylitol [outside] = ADP [inside] + Phosphate [inside] + H+ [inside] + Xylitol [inside]
- VMH: Water [cytosol] + ATP [cytosol] + xylitol [extracellular] => h [cytosol] + ADP [cytosol] + hydrogenphosphate [cytosol] + xylitol [cytosol]
- VMH: Water [cytosol] + ATP [cytosol] + xylitol [periplasm] => h [cytosol] + ADP [cytosol] + hydrogenphosphate [cytosol] + xylitol [cytosol]

Names: TRANS-RXNAVI-26732.ce.brachyexp.XYLITOL_XYLITOL

Source identifiers: ModelSEED rxn29780, VMH XYLTabc, VMH XYLTabcpp
MetaNetX MNXR179000
